4-hydroxybenzoyl-CoA hydrolase
KEGG reaction R01301

Equation:
4-Hydroxybenzoyl-CoA + H2O <=> 4-Hydroxybenzoate + CoA

Compounds:
* H2O (C00001, H2O)
* CoA (C00010, C21H36N7O16P3S)
* 4-Hydroxybenzoate (C00156, C7H6O3)
* 4-Hydroxybenzoyl-CoA (C02949, C28H40N7O18P3S)

Substrate-product pairs:
* CoA / 4-Hydroxybenzoyl-CoA (RC00004)
* 4-Hydroxybenzoate / 4-Hydroxybenzoyl-CoA (RC00174)

Pathways:
* Ubiquinone and other terpenoid-quinone biosynthesis (map00130)
* Benzoate degradation (map00362)
* Metabolic pathways (map01100)
* Biosynthesis of secondary metabolites (map01110)
* Microbial metabolism in diverse environments (map01120)

Enzymes:
* 4-hydroxybenzoyl-CoA thioesterase (EC 3.1.2.23)

Orthologs:
* 4-hydroxybenzoyl-CoA thioesterase (K01075)

Cross-references:
* RHEA: 11951

References:
* Loscher R and Heide L. Biosynthesis of p-Hydroxybenzoate from p-Coumarate and p-Coumaroyl-Coenzyme A in Cell-Free Extracts of Lithospermum erythrorhizon Cell Cultures. Plant Physiol 106:271-279 (1994) PMID:12232327
* Meganathan R. Ubiquinone biosynthesis in microorganisms. FEMS Microbiol Lett 203:131-9 (2001) PMID:11583838
